# Siponimod fumarate (USAN)
KEGG drug D11072
Also called: Siponimod fumaric acid (JAN); Mayzent (TN)

Properties
- Formula: (C29H35F3N2O3)2. C4H4O4
- Exact mass: 1148.5309
- Mol weight: 1149.2622

Efficacy
- Immunomodulator, Sphingosine 1-phosphate receptor agonist

Diseases
- Multiple sclerosis

Targets
- S1PR1
- S1PR5

Pathways of the targets
- Sphingolipid signaling pathway (hsa04071)
- Neuroactive ligand-receptor interaction (hsa04080)

Metabolism
- Enzyme: CYP2C9; CYP3A4

Interactions
- Drug interaction

Class
- Metabolizing enzyme substrate
- DG01642  CYP2C9 substrate
- DG01633  CYP3A/CYP3A4 substrate
- DG02913  CYP3A4 substrate

Classification
- Anatomical Therapeutic Chemical (ATC) classification > L ANTINEOPLASTIC AND IMMUNOMODULATING AGENTS > L04 IMMUNOSUPPRESSANTS > L04A IMMUNOSUPPRESSANTS > L04AE Sphingosine-1-phosphate (S1P) receptor modulators > L04AE03 Siponimod
- USP drug classification > Central Nervous System Agents > Multiple Sclerosis Agents > Siponimod
- Therapeutic category of drugs in Japan > 3  Agents affecting metabolism > 39  Other agents affecting metabolism > 399  Miscellaneous > 3999  Others
- Drug groups > Metabolizing enzyme substrate > DG01642  CYP2C9 substrate > DG03018  Siponimod
- Drug groups > Metabolizing enzyme substrate > DG01633  CYP3A/CYP3A4 substrate > DG02913  CYP3A4 substrate > DG03018  Siponimod
- Target-based classification of drugs > G Protein-coupled receptors > Rhodopsin family > Sphingolipid > S1PR1
- Target-based classification of drugs > G Protein-coupled receptors > Rhodopsin family > Sphingolipid > S1PR5
- New drug approvals in the USA [br08319.html] > New molecular entities and new therapeutic biological products
- New drug approvals in Europe [br08329.html] > European public assessment reports (EPAR) authorised medicine
- New drug approvals in Japan [br08318.html] > Drugs with new active ingredients
- New drug approvals in the USA, Europe and Japan [br08328.html] > Approval dates by FDA, EMA and PMDA
- Drug metabolizing enzymes and transporters [br08309.html] > Drug metabolizing enzymes

Comment
- Treatment of secondary progressive multiple sclerosis
- Therapeutic category: 3999
- ATC code: L04AE03
- Chemical structure group: DG03018
- Product (DG03018): D11072<JP/US>

Cross-references
- CAS: 1234627-85-0
- PubChem: 375581019
